A biochemical reaction

Equation:
Hydroxylamine + Oxygen <=> Nitrite + H2O + H+

Compounds:
H2O (C00001, H2O)
Oxygen (C00007, O2)
H+ (C00080, H)
Nitrite (C00088, HNO2)
Hydroxylamine (C00192, NH3O)

Substrate-product pairs:
Nitrite / Hydroxylamine (RC00383)

Pathways:
Nitrogen metabolism (map00910)

This reaction is hydroxylamine:oxygen oxidoreductase.
KEGG reaction R10230

Enzymes:
hydroxylamine oxidase (cytochrome) (EC 1.7.3.6)

Comment:
two-step reaction (see R10913+R10914)

Cross-references:
RHEA: 19972
